Regulated entity: SAGA complex
Type: complex
Organism: Homo sapiens
Identifier: SIGNOR-C465
Members: ATXN7, SUPT3H, TADA3, TAF5L, SUPT7L, TAF10, ATXN7L3, TAF1A, TAF12, TAF9, TAF2, TAF8, TADA2B, SUPT20H, KAT2A, KAT2B, TADA1, SGF29, ENY2, USP22, TRRAP, TAF6L

Curated causal relations that act on it:
- ATXN7 (Ataxin-7) is a component of SAGA complex (complex).
  Evidence (PMID 34811519; Homo sapiens): Here we present the cryogenic-electron microscopy (cryo-EM) structure of human SAGA (hSAGA) Human SAGA is a 20-subunit, 1.4-MDa complex with five functional modules (Fig. (Fig.1a):1a): a scaffolding core that includes TBP-associated factors (TAFs); a TRRAP (Transformation/Transcription domain Associated Protein) containing a phosphoinositide-3-kinase (PI3K)-related pseudoprotein kinase (ΨPIKK); a histone acetyltransferase (HAT); a deubiquitinase (DUB) and a metazoan-specific splicing (SPL) module
- ATXN7L3 (Ataxin-7-like protein 3) is a component of SAGA complex (complex).
  Evidence (PMID 34811519; Homo sapiens): Here we present the cryogenic-electron microscopy (cryo-EM) structure of human SAGA (hSAGA) Human SAGA is a 20-subunit, 1.4-MDa complex with five functional modules (Fig. (Fig.1a):1a): a scaffolding core that includes TBP-associated factors (TAFs); a TRRAP (Transformation/Transcription domain Associated Protein) containing a phosphoinositide-3-kinase (PI3K)-related pseudoprotein kinase (ΨPIKK); a histone acetyltransferase (HAT); a deubiquitinase (DUB) and a metazoan-specific splicing (SPL) module
- ENY2 (Transcription and mRNA export factor ENY2) is a component of SAGA complex (complex).
  Evidence (PMID 34811519; Homo sapiens): Here we present the cryogenic-electron microscopy (cryo-EM) structure of human SAGA (hSAGA) Human SAGA is a 20-subunit, 1.4-MDa complex with five functional modules (Fig. (Fig.1a):1a): a scaffolding core that includes TBP-associated factors (TAFs); a TRRAP (Transformation/Transcription domain Associated Protein) containing a phosphoinositide-3-kinase (PI3K)-related pseudoprotein kinase (ΨPIKK); a histone acetyltransferase (HAT); a deubiquitinase (DUB) and a metazoan-specific splicing (SPL) module
- KAT2A (Histone acetyltransferase KAT2A) is a component of SAGA complex (complex).
  Evidence (PMID 34811519; Homo sapiens): Here we present the cryogenic-electron microscopy (cryo-EM) structure of human SAGA (hSAGA) Human SAGA is a 20-subunit, 1.4-MDa complex with five functional modules (Fig. (Fig.1a):1a): a scaffolding core that includes TBP-associated factors (TAFs); a TRRAP (Transformation/Transcription domain Associated Protein) containing a phosphoinositide-3-kinase (PI3K)-related pseudoprotein kinase (ΨPIKK); a histone acetyltransferase (HAT); a deubiquitinase (DUB) and a metazoan-specific splicing (SPL) module
- KAT2B (Histone acetyltransferase KAT2B) is a component of SAGA complex (complex).
  Evidence (PMID 34811519; Homo sapiens): Here we present the cryogenic-electron microscopy (cryo-EM) structure of human SAGA (hSAGA) Human SAGA is a 20-subunit, 1.4-MDa complex with five functional modules (Fig. (Fig.1a):1a): a scaffolding core that includes TBP-associated factors (TAFs); a TRRAP (Transformation/Transcription domain Associated Protein) containing a phosphoinositide-3-kinase (PI3K)-related pseudoprotein kinase (ΨPIKK); a histone acetyltransferase (HAT); a deubiquitinase (DUB) and a metazoan-specific splicing (SPL) module
- SGF29 (SAGA-associated factor 29) is a component of SAGA complex (complex).
  Evidence (PMID 34811519; Homo sapiens): Here we present the cryogenic-electron microscopy (cryo-EM) structure of human SAGA (hSAGA) Human SAGA is a 20-subunit, 1.4-MDa complex with five functional modules (Fig. (Fig.1a):1a): a scaffolding core that includes TBP-associated factors (TAFs); a TRRAP (Transformation/Transcription domain Associated Protein) containing a phosphoinositide-3-kinase (PI3K)-related pseudoprotein kinase (ΨPIKK); a histone acetyltransferase (HAT); a deubiquitinase (DUB) and a metazoan-specific splicing (SPL) module
- SUPT20H (Transcription factor SPT20 homolog) is a component of SAGA complex (complex).
  Evidence (PMID 34811519; Homo sapiens): Here we present the cryogenic-electron microscopy (cryo-EM) structure of human SAGA (hSAGA) Human SAGA is a 20-subunit, 1.4-MDa complex with five functional modules (Fig. (Fig.1a):1a): a scaffolding core that includes TBP-associated factors (TAFs); a TRRAP (Transformation/Transcription domain Associated Protein) containing a phosphoinositide-3-kinase (PI3K)-related pseudoprotein kinase (ΨPIKK); a histone acetyltransferase (HAT); a deubiquitinase (DUB) and a metazoan-specific splicing (SPL) module
- SUPT3H (Transcription initiation protein SPT3 homolog) is a component of SAGA complex (complex).
  Evidence (PMID 34811519; Homo sapiens): Here we present the cryogenic-electron microscopy (cryo-EM) structure of human SAGA (hSAGA) Human SAGA is a 20-subunit, 1.4-MDa complex with five functional modules (Fig. (Fig.1a):1a): a scaffolding core that includes TBP-associated factors (TAFs); a TRRAP (Transformation/Transcription domain Associated Protein) containing a phosphoinositide-3-kinase (PI3K)-related pseudoprotein kinase (ΨPIKK); a histone acetyltransferase (HAT); a deubiquitinase (DUB) and a metazoan-specific splicing (SPL) module
- SUPT7L (STAGA complex 65 subunit gamma) is a component of SAGA complex (complex).
  Evidence (PMID 34811519; Homo sapiens): Here we present the cryogenic-electron microscopy (cryo-EM) structure of human SAGA (hSAGA) Human SAGA is a 20-subunit, 1.4-MDa complex with five functional modules (Fig. (Fig.1a):1a): a scaffolding core that includes TBP-associated factors (TAFs); a TRRAP (Transformation/Transcription domain Associated Protein) containing a phosphoinositide-3-kinase (PI3K)-related pseudoprotein kinase (ΨPIKK); a histone acetyltransferase (HAT); a deubiquitinase (DUB) and a metazoan-specific splicing (SPL) module
- TADA1 (Transcriptional adapter 1) is a component of SAGA complex (complex).
  Evidence (PMID 34811519; Homo sapiens): Here we present the cryogenic-electron microscopy (cryo-EM) structure of human SAGA (hSAGA) Human SAGA is a 20-subunit, 1.4-MDa complex with five functional modules (Fig. (Fig.1a):1a): a scaffolding core that includes TBP-associated factors (TAFs); a TRRAP (Transformation/Transcription domain Associated Protein) containing a phosphoinositide-3-kinase (PI3K)-related pseudoprotein kinase (ΨPIKK); a histone acetyltransferase (HAT); a deubiquitinase (DUB) and a metazoan-specific splicing (SPL) module
- TADA2B (Transcriptional adapter 2-beta) is a component of SAGA complex (complex).
  Evidence (PMID 34811519; Homo sapiens): Here we present the cryogenic-electron microscopy (cryo-EM) structure of human SAGA (hSAGA) Human SAGA is a 20-subunit, 1.4-MDa complex with five functional modules (Fig. (Fig.1a):1a): a scaffolding core that includes TBP-associated factors (TAFs); a TRRAP (Transformation/Transcription domain Associated Protein) containing a phosphoinositide-3-kinase (PI3K)-related pseudoprotein kinase (ΨPIKK); a histone acetyltransferase (HAT); a deubiquitinase (DUB) and a metazoan-specific splicing (SPL) module
- TADA3 (Transcriptional adapter 3) is a component of SAGA complex (complex).
  Evidence (PMID 34811519; Homo sapiens): Here we present the cryogenic-electron microscopy (cryo-EM) structure of human SAGA (hSAGA) Human SAGA is a 20-subunit, 1.4-MDa complex with five functional modules (Fig. (Fig.1a):1a): a scaffolding core that includes TBP-associated factors (TAFs); a TRRAP (Transformation/Transcription domain Associated Protein) containing a phosphoinositide-3-kinase (PI3K)-related pseudoprotein kinase (ΨPIKK); a histone acetyltransferase (HAT); a deubiquitinase (DUB) and a metazoan-specific splicing (SPL) module
- TAF10 (Transcription initiation factor TFIID subunit 10) is a component of SAGA complex (complex).
  Evidence (PMID 34811519; Homo sapiens): Here we present the cryogenic-electron microscopy (cryo-EM) structure of human SAGA (hSAGA) Human SAGA is a 20-subunit, 1.4-MDa complex with five functional modules (Fig. (Fig.1a):1a): a scaffolding core that includes TBP-associated factors (TAFs); a TRRAP (Transformation/Transcription domain Associated Protein) containing a phosphoinositide-3-kinase (PI3K)-related pseudoprotein kinase (ΨPIKK); a histone acetyltransferase (HAT); a deubiquitinase (DUB) and a metazoan-specific splicing (SPL) module
- TAF12 (Transcription initiation factor TFIID subunit 12) is a component of SAGA complex (complex).
  Evidence (PMID 34811519; Homo sapiens): Here we present the cryogenic-electron microscopy (cryo-EM) structure of human SAGA (hSAGA) Human SAGA is a 20-subunit, 1.4-MDa complex with five functional modules (Fig. (Fig.1a):1a): a scaffolding core that includes TBP-associated factors (TAFs); a TRRAP (Transformation/Transcription domain Associated Protein) containing a phosphoinositide-3-kinase (PI3K)-related pseudoprotein kinase (ΨPIKK); a histone acetyltransferase (HAT); a deubiquitinase (DUB) and a metazoan-specific splicing (SPL) module
- TAF1A (TATA box-binding protein-associated factor RNA polymerase I subunit A) is a component of SAGA complex (complex).
  Evidence (PMID 15970593; Homo sapiens): Gene promoters with a TATA box tend to be bound by the SAGA complex which includes TBP, SUPT3H, and GCN5 (Basehoar et al., 2004; Rodríguez-Navarro, 2009). Therefore, it was thought that TATA-containing genes were mainly regulated by the SAGA complex, while TATA-less genes were independently regulated by TFIID (Pugh and Tjian, 1991; Basehoar et al., 2004). However, recent studies in yeast indicate that most genes utilize both TFIID and SAGA, and that the relative contribution of each complex likely depends on the individual context
- TAF2 (Transcription initiation factor TFIID subunit 2) is a component of SAGA complex (complex).
  Evidence (PMID 34811519; Homo sapiens): Here we present the cryogenic-electron microscopy (cryo-EM) structure of human SAGA (hSAGA) Human SAGA is a 20-subunit, 1.4-MDa complex with five functional modules (Fig. (Fig.1a):1a): a scaffolding core that includes TBP-associated factors (TAFs); a TRRAP (Transformation/Transcription domain Associated Protein) containing a phosphoinositide-3-kinase (PI3K)-related pseudoprotein kinase (ΨPIKK); a histone acetyltransferase (HAT); a deubiquitinase (DUB) and a metazoan-specific splicing (SPL) module
- TAF5L (TAF5-like RNA polymerase II p300/CBP-associated factor-associated factor 65 kDa subunit 5L) is a component of SAGA complex (complex).
  Evidence (PMID 34811519; Homo sapiens): Here we present the cryogenic-electron microscopy (cryo-EM) structure of human SAGA (hSAGA) Human SAGA is a 20-subunit, 1.4-MDa complex with five functional modules (Fig. (Fig.1a):1a): a scaffolding core that includes TBP-associated factors (TAFs); a TRRAP (Transformation/Transcription domain Associated Protein) containing a phosphoinositide-3-kinase (PI3K)-related pseudoprotein kinase (ΨPIKK); a histone acetyltransferase (HAT); a deubiquitinase (DUB) and a metazoan-specific splicing (SPL) module
- TAF6L (TAF6-like RNA polymerase II p300/CBP-associated factor-associated factor 65 kDa subunit 6L) is a component of SAGA complex (complex).
  Evidence (PMID 34811519; Homo sapiens): Here we present the cryogenic-electron microscopy (cryo-EM) structure of human SAGA (hSAGA) Human SAGA is a 20-subunit, 1.4-MDa complex with five functional modules (Fig. (Fig.1a):1a): a scaffolding core that includes TBP-associated factors (TAFs); a TRRAP (Transformation/Transcription domain Associated Protein) containing a phosphoinositide-3-kinase (PI3K)-related pseudoprotein kinase (ΨPIKK); a histone acetyltransferase (HAT); a deubiquitinase (DUB) and a metazoan-specific splicing (SPL) module
- TAF8 (Transcription initiation factor TFIID subunit 8) is a component of SAGA complex (complex).
  Evidence (PMID 34811519; Homo sapiens): Here we present the cryogenic-electron microscopy (cryo-EM) structure of human SAGA (hSAGA) Human SAGA is a 20-subunit, 1.4-MDa complex with five functional modules (Fig. (Fig.1a):1a): a scaffolding core that includes TBP-associated factors (TAFs); a TRRAP (Transformation/Transcription domain Associated Protein) containing a phosphoinositide-3-kinase (PI3K)-related pseudoprotein kinase (ΨPIKK); a histone acetyltransferase (HAT); a deubiquitinase (DUB) and a metazoan-specific splicing (SPL) module
- TAF9 (Transcription initiation factor TFIID subunit 9) is a component of SAGA complex (complex).
  Evidence (PMID 34811519; Homo sapiens): Here we present the cryogenic-electron microscopy (cryo-EM) structure of human SAGA (hSAGA) Human SAGA is a 20-subunit, 1.4-MDa complex with five functional modules (Fig. (Fig.1a):1a): a scaffolding core that includes TBP-associated factors (TAFs); a TRRAP (Transformation/Transcription domain Associated Protein) containing a phosphoinositide-3-kinase (PI3K)-related pseudoprotein kinase (ΨPIKK); a histone acetyltransferase (HAT); a deubiquitinase (DUB) and a metazoan-specific splicing (SPL) module
- TRRAP (Transformation/transcription domain-associated protein) is a component of SAGA complex (complex).
  Evidence (PMID 34811519; Homo sapiens): Here we present the cryogenic-electron microscopy (cryo-EM) structure of human SAGA (hSAGA) Human SAGA is a 20-subunit, 1.4-MDa complex with five functional modules (Fig. (Fig.1a):1a): a scaffolding core that includes TBP-associated factors (TAFs); a TRRAP (Transformation/Transcription domain Associated Protein) containing a phosphoinositide-3-kinase (PI3K)-related pseudoprotein kinase (ΨPIKK); a histone acetyltransferase (HAT); a deubiquitinase (DUB) and a metazoan-specific splicing (SPL) module
- USP22 (Ubiquitin carboxyl-terminal hydrolase 22) is a component of SAGA complex (complex).
  Evidence (PMID 34811519; Homo sapiens): Here we present the cryogenic-electron microscopy (cryo-EM) structure of human SAGA (hSAGA) Human SAGA is a 20-subunit, 1.4-MDa complex with five functional modules (Fig. (Fig.1a):1a): a scaffolding core that includes TBP-associated factors (TAFs); a TRRAP (Transformation/Transcription domain Associated Protein) containing a phosphoinositide-3-kinase (PI3K)-related pseudoprotein kinase (ΨPIKK); a histone acetyltransferase (HAT); a deubiquitinase (DUB) and a metazoan-specific splicing (SPL) module